Left side:
- testosterone: CHEBI:17347; formula C19H28O2, charge 0; SMILES C[C@]12CC[C@H]3[C@@H](CCC4=CC(=O)CC[C@@]43C)[C@@H]1CC[C@@H]2O
- reduced [NADPH--hemoprotein reductase]: GENERIC:11964; reactive part FMNH2 (CHEBI:57618)
- O2 [dioxygen]: CHEBI:15379; formula O2, charge 0; SMILES O=O
Right side:
- 16beta,17beta-dihydroxyandrost-4-en-3-one [16β-hydroxytestosterone]: CHEBI:83027; formula C19H28O3, charge 0; SMILES C[C@]12CC[C@H]3[C@@H](CCC4=CC(=O)CC[C@@]43C)[C@@H]1C[C@H](O)[C@@H]2O
- oxidized [NADPH--hemoprotein reductase]: GENERIC:11965; reactive part FMN (CHEBI:58210)
- H2O [water]: CHEBI:15377; formula H2O, charge 0; SMILES O
- H(+) [hydron]: CHEBI:15378; formula H, charge 1; SMILES [H+]
Reaction SMILES (left to right): [H][C@@]12CCC3=CC(=O)CC[C@]3(C)[C@@]1([H])CC[C@]1(C)[C@@H](O)CC[C@@]21[H].CC1=C(C)C=C2C(=C1)NC1=C(NC(=O)NC1=O)N2C[C@H](O)[C@H](O)[C@H](O)COP(=O)([O-])[O-].O=O>>[H][C@@]12CCC3=CC(=O)CC[C@]3(C)[C@@]1([H])CC[C@]1(C)[C@@H](O)[C@@H](O)C[C@@]21[H].CC1=C(C)C=C2C(=C1)/N=C1/C(=O)[N-]C(=O)N=C1N2C[C@H](O)[C@H](O)[C@H](O)COP(=O)([O-])[O-].[H]O[H].[H+]
Status: approved, chemically balanced.

Enzymes curated in Swiss-Prot (3 proteins, 2 organisms):
- Homo sapiens (Human): CYP2B6, Cytochrome P450 2B6 (P20813; physiological direction left-to-right; experimental; PMID:21289075); CYP46A1, Cholesterol 24-hydroxylase (Q9Y6A2; physiological direction left-to-right; experimental; PMID:14640697)
- Mus musculus (Mouse): Cyp46a1, Cholesterol 24-hydroxylase (Q9WVK8; physiological direction left-to-right; by similarity)

Literature: PMID:14640697, PMID:21289075

These participants make up RHEA:46304: testosterone + reduced [NADPH--hemoprotein reductase] + O2 = 16beta,17beta-dihydroxyandrost-4-en-3-one + oxidized [NADPH--hemoprotein reductase] + H2O + H(+)
Gene Ontology function: GO:0062184 testosterone 16-beta-hydroxylase activity
